Text mining of the figure suggests these Homo sapiens genes: RAC2, PROZ, AR

Caption: (A) DFT model for the major reaction pathway using the (S,S)-catalyst; (B) DFT model for the major reaction pathway using the (R,R)-catalyst. DFT method: UM06L/6–311G(d,p); (C) Experiments probing the relative rates of the pro-E and pro-Z [2 + 2]-cycloaddition and β-elimination steps
Paper: Application of Asymmetric Catalysis in the E/Z-Stereodivergent Synthesis of Alkenes. Mingxin Liu, et al. J Am Chem Soc. 2025 Nov 19;147(46). PMC12802114, F6
Pathway figure: DFT model for the major reaction pathway using the (S,S)-catalyst; (B) DFT model for the major reaction pathway using the (R,R)-catalyst
